Pathway figure: Putative PUFA synthetic pathway in T
Paper: Analysis of Δ12-fatty acid desaturase function revealed that two distinct pathways are active for the synthesis of PUFAs in T. aureum ATCC 34304. Takanori Matsuda, et al. J Lipid Res. 2012 Jun;53(6):1210-1222. PMC3351828, F7

Caption: Putative PUFA synthetic pathway in T. aureum ATCC34304. TauΔ12des functions in the standard pathway to convert OA into LA. On the other hand, DHA is primarily produced from the PUFA synthase pathway.
